# poly[(R)-3-hydroxybutyrate] hydrolase
KEGG reaction R05797

[Equation]
Poly[(R)-3-hydroxybutanoate]n-x + H2O <=> Poly[(R)-3-hydroxybutanoate]n-x + Poly[(R)-3-hydroxybutanoate]x

[Compounds]
* H2O (C00001, H2O)
* Poly[(R)-3-hydroxybutanoate]n-x (C11551)
* Poly[(R)-3-hydroxybutanoate]x (C11552, (C4H6O2)x)

[Enzymes]
* poly(3-hydroxybutyrate) depolymerase (EC 3.1.1.75)

[Cross-references]
* RHEA: 11251 56399 56403 56407
